MNXR161050: Esterified fatty acid cistrans isomerase clpn161

Reaction: Cardiolipin tetrahexadec 9E enoyl n C161 trans = Cardiolipin (tetrahexadec-9-enoyl, n-C16:1)
Not balanced or not checked.
Compounds:
- Cardiolipin tetrahexadec 9E enoyl n C161 trans (MNXM1092713; biggM:clpn161e9)
- Cardiolipin (tetrahexadec-9-enoyl, n-C16:1) (MNXM736306; biggM:clpn161), C73H132O17P2, charge -2, SMILES CCCCCCC=CCCCCCCCC(=O)OCC(COP(=O)([O-])OCC(O)COP(=O)([O-])OCC(COC(=O)CCCCCCCC=CCCCCCC)OC(=O)CCCCCCCC=CCCCCCC)OC(=O)CCCCCCCC=CCCCCCC

The same reaction in each source database:
- BiGG PLCTI5 (Esterified fatty acid cistrans isomerase clpn161): Cardiolipin  tetrahexadec  9E  enoyl  n C161  trans = Cardiolipin (tetrahexadec-9-enoyl, n-C16:1)
